Pathway figure: MiRNA regulation in signaling processes in obesity, liver and uterine cancers
Paper: Elucidation of molecular links between obesity and cancer through microRNA regulation. Haluk Dogan, et al. BMC Med Genomics. 2020;13:161. PMC7596939, Fig. 3
Possible Homo sapiens genes, matched automatically to the figure's text: SYK, NFATC3, FLT4, AKT3, GNB2, YWHAH, PPP2R1B, MAP3K1, IFNAR2, HSP90AB1, ARAF, MKNK2, GNG12, BAD, ARRB2, CCND2, SRF, ITGB1, FLNA, PHLPP1, NFKB2, JUN, LAMB1

Caption: MiRNA regulation in signaling processes in obesity, liver and uterine cancers. a) MAPK signaling pathway and b) PI3K-Akt signaling pathway
